Il17c (MGI:MGI:2446486)
Organism: Mus musculus
Type: Gene Ontology causal activity model

Annotated activities:
- Il17c has cytokine activity [direct assay: PMID 12077275]
- Il17c acts causally upstream of or within neutrophil differentiation [direct assay: PMID 12077275]
- Il17c acts causally upstream of or within positive regulation of cytokine production involved in inflammatory response [direct assay: PMID 17982105]
Other statements:
- Il17c (located in extracellular region) [direct assay: PMID 17982105]